Pathway: fatty acid biosynthesis
Organism: Mycobacteroides abscessus (strain ATCC 19977 / DSM 44196 / CCUG 20993 / CIP 104536 / JCM 13569 / NCTC 13031 / TMC 1543 / L948) (Mycobacterium abscessus)

Class: Lipid metabolism

Member: Beta-ketoacyl-[acyl-carrier-protein] synthase III, gene fabH (MAB_1141c), UniProt B1MKD7, EC 2.3.1.180
  malonyl-[ACP] + acetyl-CoA + H(+) = 3-oxobutanoyl-[ACP] + CO2 + CoA [RHEA:12080]
  Location: Cytoplasm
  Evidence for the pathway: by sequence model
